Candidate Homo sapiens genes, from OCR of the figure and alias matching: ACSL3, ACSL1, ACY1, ACSL4

Caption: Proposed targeting approaches involving ACSL isoenzymes in cancer. (A) ACSL1 and glycolytic pathway co-targeting in colon cancer (red), and ACSL1 single targeting breast cancer (blue). (B) ACSL3, CPT1 and the mammalian target of rapamycin complex 1 (mTORC1) co-targeting in lung cancer (red) and the combination of ACSL3 inhibition with ER stress inducers in lung and prostate cancer. (C) Combined ACSL4 and SCD1 inhibition in colon cancer (red) and ACSL4 indirect targeting via the p38 MAPK pathway inhibition in liver cancer (blue). (D) ACSL5 and Topoisomerase II (Topo II) co-targeting with a potential therapeutic benefit in glioma.
Paper: Targeting Long Chain Acyl-CoA Synthetases for Cancer Therapy. Matteo Rossi Sebastiano, et al. Int J Mol Sci. 2019 Aug;20(15):3624. PMC6696099, Figure 1
Pathway figure: Proposed targeting approaches involving ACSL isoenzymes in cancer
